Organism: Homo sapiens
Source: HGNC, mainclass

Members (4):
- RTN1, RTN2, RTN3, RTN4

Category: Reticulons